# NagC - Vibrionales

Organism: Vibrionales
Source: RegPrecise 3
Regulator type: Transcription factor
Regulation mode: repressor (activator)
Genomes: Vibrio vulnificus CMCP6 (30 genes); Vibrio parahaemolyticus RIMD 2210633 (27 genes); Vibrio cholerae O1 biovar eltor str. N16961 (27 genes); Photobacterium profundum SS9 (25 genes); Vibrio fischeri ES114 (25 genes); Vibrio angustum S14 (17 genes); Vibrio salmonicida LFI1238 (20 genes); Vibrio shilonii AK1 (18 genes); Vibrio splendidus LGP32 (23 genes); Vibrio harveyi ATCC BAA-1116 (24 genes)
Most common sites: GTAATTTTGTTACTAAAAATAAC, TTTAATTTGCGGAGCAAAATTAA, GTTATCTTTAATCAGAAATTAAG, TTTGATTTGAAGCAAAAAATAAA, CTTATTTTATAATGCGAATTAAT, TATTTTTTTAGAAAAAAAATAAG

Regulated gene orthologs, most conserved first:
- pyrG (CTP synthase (EC 6.3.4.2)): 10 of 10 genomes (VV1_1578, VP2562, VC2448, PBPRA3080, VF_2076, VAS14_20436, VSAL_I2515, VSAK1_08019, VS_2609, VIBHAR_03526)
- ptsH (Phosphocarrier protein of PTS system): 10 of 10 genomes (VV1_0210, VP0795, VC0966, PBPRA0863, VF_1894, VAS14_16916, VSAL_I2357, VSAK1_11440, VS_2290, VIBHAR_01308)
- ptsI (Phosphoenolpyruvate-protein phosphotransferase of PTS system (EC 2.7.3.9)): 10 of 10 genomes (VV1_0211, VP0794, VC0965, PBPRA0862, VF_1895, VAS14_16911, VSAL_I2358, VSAK1_11445, VS_2291, VIBHAR_01307)
- nagB (Glucosamine-6-phosphate deaminase (EC 3.5.99.6)): 10 of 10 genomes (VV21200, VPA0038, VCA1025, PBPRA1031, VF_2357, VAS14_17646, VSAL_I2812, VSAK1_20854, VS_II1435, VIBHAR_07002)
- nagA (N-acetylglucosamine-6-phosphate deacetylase (EC 3.5.1.25)): 10 of 10 genomes (VV1_0180, VP0829, VC0994, PBPRB0765, VF_0807, VAS14_11739, VSAL_I0830, VSAK1_10643, VS_2261, VIBHAR_01335)
- nagC (N-acetylglucosamine-6P-responsive transcriptional repressor NagC, ROK family): 10 of 10 genomes (VV1_0181, VP0828, VC0993, PBPRA1029, VF_0806, VAS14_17636, VSAL_I0829, VSAK1_10648, VS_2262, VIBHAR_01334)
- tfoX1 (DNA transformation protein TfoX1 (Sxy)): 9 of 10 genomes (VV1_2820, VP1241, VC1153, PBPRA1207, VF_0896, VAS14_05168, VSAK1_06295, VS_1829, VIBHAR_02628)
- eno (Enolase (EC 4.2.1.11)): 9 of 10 genomes (VV1_1579, VP2561, VC2447, PBPRA3079, VF_2075, VAS14_20441, VSAL_I2514, VS_2607, VIBHAR_03525)
- tfoX (DNA transformation protein TfoX): 9 of 10 genomes (VV1_2136, VP1028, VC1722, PBPRA2110, VF_1573, VAS14_03998, VSAL_I1982, VS_1087, VIBHAR_01580)
- crr (PTS system, glucose-specific IIA component (EC 2.7.1.69)): 9 of 10 genomes (VV1_0212, VP0793, VC0964, PBPRA0861, VF_1897, VAS14_16906, VSAL_I2359, VS_2292, VIBHAR_01306)
- hex (Beta-hexosaminidase (EC 3.2.1.52)): 9 of 10 genomes (VV1_0241, VP0755, VC2217, PBPRA1033, VF_A1010, VAS14_17656, VSAL_II0050, VS_0765, VIBHAR_01265)
- ptsG (PTS system, glucose-specific IIB component (EC 2.7.1.69) / PTS system, glucose-specific IIC component (EC 2.7.1.69)): 8 of 10 genomes (VV1_2999, VP2046, VC2013, PBPRA1203, VF_1732, VSAK1_26880, VS_1032, VIBHAR_02900)
- chiA (Chitinase (EC 3.2.1.14)): 8 of 10 genomes (VV21217, VPA0055, VCA0027, VF_1598, VAS14_09224, VSAK1_11970, VS_II1414, VIBHAR_06955)
- pgk (Phosphoglycerate kinase (EC 2.7.2.3)): 8 of 10 genomes (VV1_1540, VP2600, PBPRA3131, VF_0442, VSAL_I0556, VSAK1_14330, VS_2646, VIBHAR_03565)
- fbaA (Fructose-bisphosphate aldolase class II (EC 4.1.2.13)): 8 of 10 genomes (VV1_1541, VP2599, PBPRA3130, VF_0443, VSAL_I0557, VSAK1_14335, VS_2645, VIBHAR_03564)
- aldE (Aldose 1-epimerase): 7 of 10 genomes (VV1_3141, VP2158, VC2001, PBPRA2603, VAS14_06018, VSAL_I1848, VIBHAR_03050)
- nagE1 (PTS system, N-acetylglucosamine-specific IIB component (EC 2.7.1.69) / PTS system, N-acetylglucosamine-specific IIC component (EC 2.7.1.69)): 6 of 10 genomes (VV1_0179, VP0831, VC0995, VSAK1_10638, VS_2260, VIBHAR_01336)
- gapA (NAD-dependent glyceraldehyde-3-phosphate dehydrogenase (EC 1.2.1.12)): 5 of 10 genomes (VV1_3140, VP2157, VC2000, VSAL_I1849, VIBHAR_03049)
- glmU (N-acetylglucosamine-1-phosphate uridyltransferase (EC 2.7.7.23) / Glucosamine-1-phosphate N-acetyltransferase (EC 2.3.1.157)): 5 of 10 genomes (VV1_1023, VP3067, VAS14_22517, VSAK1_24585, VIBHAR_00419)
- mcp (N-acetylglucosamine regulated methyl-accepting chemotaxis protein): 5 of 10 genomes (VV1_1511, VP2629, VC0449, VF_2161, VS_2703)
- chi (Chitinase (EC 3.2.1.14)): 5 of 10 genomes (VV1_0417, VP0619, VC0769, VF_1390, VAS14_15829)
- nagE2 (PTS system, N-acetylglucosamine-specific IIA component (EC 2.7.1.69) / PTS system, N-acetylglucosamine-specific IIB component (EC 2.7.1.69) / PTS system, N-acetylglucosamine-specific IIC component (EC 2.7.1.69)): 5 of 10 genomes (PBPRA1032, VF_A0438, VAS14_17651, VSAL_II0721, VS_2186)
- ybfM (N-acetylglucosamine-regulated outer membrane porin): 4 of 10 genomes (VV1_0205, VP0802, PBPRA0868, VIBHAR_01313)
- mcp2 (N-acetylglucosamine regulated methyl-accepting chemotaxis protein): 4 of 10 genomes (VV20402, VPA1651, PBPRB0407, VS_1728)
- cbp (Chitin binding protein): 4 of 10 genomes (VCA0811, PBPRB0312, VF_A0143, VSAK1_17082)
- grcA (autonomous glycyl radical cofactor GrcA): 3 of 10 genomes (VP0497, VC2361, PBPRA0556)
- glgC (Glucose-1-phosphate adenylyltransferase (EC 2.7.7.27)): 3 of 10 genomes (VP1023, VSAK1_04037, VIBHAR_01575)
- glgA (Glycogen synthase, ADP-glucose transglucosylase (EC 2.4.1.21)): 3 of 10 genomes (VP1024, VSAK1_04042, VIBHAR_01576)
- chiP (Outer membrane chitoporin): 3 of 10 genomes (VC0972, VF_1889, VS_2285)
- ompC (Predicted OmpC-like chitoporin): 3 of 10 genomes (PBPRA2790, VF_1795, VSAL_I2182)
- gapB (NADPH-dependent glyceraldehyde-3-phosphate dehydrogenase (EC 1.2.1.13)): 3 of 10 genomes (PBPRA1724, VSAK1_05950, VS_II0346)
- chiD (Chitodextrinase precursor (EC 3.2.1.14)): 2 of 10 genomes (VV20213, VC1073)
- chiS (Chitin catabolic cascade sensor histidine kinase ChiS): 2 of 10 genomes (VV1_1674, VF_2138)
- epd (D-erythrose-4-phosphate dehydrogenase (EC 1.2.1.72)): 2 of 10 genomes (PBPRA3132, VS_2648)
- gltA (Citrate synthase (si) (EC 2.3.3.1)): 2 of 10 genomes (VF_0818, VSAL_I0841)
- adh (Alcohol dehydrogenase (EC 1.1.1.1); Acetaldehyde dehydrogenase (EC 1.2.1.10)): 2 of 10 genomes (VS_0958, VIBHAR_03018)
- VP1029 (Hypothetical protein): 1 of 10 genomes (VP1029)
- aldC (Alpha-acetolactate decarboxylase (EC 4.1.1.5)): 1 of 10 genomes (VC1589)
- budB (Acetolactate synthase, catabolic (EC 2.2.1.6)): 1 of 10 genomes (VC1590)
- VC1591 (Oxidoreductase, short-chain dehydrogenase/reductase family): 1 of 10 genomes (VC1591)
- alsR (Transcriptional regulator of alpha-acetolactate operon alsR): 1 of 10 genomes (VC1588)
- ompU (Outer membrane protein OmpU): 1 of 10 genomes (VSAK1_16967)
- chi1 (Chitinase (EC 3.2.1.14)): 1 of 10 genomes (VIBHAR_05607)

Biological process: N-acetylglucosamine utilization
Effector: N-acetylglucosamine-6-phosphate
Regulator family: ROK
